One subsystem of Curated model of A. baumannii ATCC 19606 (BioModels MODEL2406250008), a genome-scale metabolic model of Acinetobacter baumannii ATCC 19606 = CIP 70.34 = JCM 6841: 14 reactions and 16 genes.

1. 2-amino-4-hydroxy-6-(erythro-1,2,3-trihydroxypropyl) dihydropteridine triphosphate lyase, EC 4.2.3.12
   7,8-Dihydroneopterin 3'-triphosphate → 6-Pyruvoyltetrahydropterin + Triphosphate  (cytoplasm)
   Genes: PROKKA_03091

2. 2-Amino-4-hydroxy-6-(erythro-1,2,3-trihydroxypropyl) dihydropteridine triphosphate phosphohydrolase (alkaline optimum), EC 3.1.3.1
   7,8-Dihydroneopterin 3'-triphosphate + 3 H2O → 2-Amino-4-hydroxy-6-(D-erythro-1,2,3-trihydroxypropyl)-7,8-dihydropteridine + 3 Orthophosphate  (cytoplasm)
   Genes: PROKKA_01922

3. 2-amino-4-hydroxy-6-(D-erythro-1,2,3-trihydroxypropyl)-7,8-dihydropteridine glycolaldehyde-lyase, EC 4.1.2.25
   2-Amino-4-hydroxy-6-(D-erythro-1,2,3-trihydroxypropyl)-7,8-dihydropteridine → 2-Amino-4-hydroxy-6-hydroxymethyl-7,8-dihydropteridine + Glycolaldehyde  (cytoplasm)
   Genes: PROKKA_02499

4. 2-amino-4-hydroxy-6-hydroxymethyl-7,8-dihydropteridine:4-aminobenzoate 2-amino-4-hydroxydihydropteridine-6-methenyltransferase, EC 2.5.1.15
   4-Aminobenzoate + 2-Amino-4-hydroxy-6-hydroxymethyl-7,8-dihydropteridine → Dihydropteroate + H2O  (cytoplasm)
   Genes: PROKKA_01918 or PROKKA_01086

5. 7,8-dihydropteroate:L-glutamate ligase (ADP-forming), EC 6.3.2.12, 6.3.2.17
   Dihydropteroate + ATP + L-Glutamate → ADP + Orthophosphate + Dihydrofolate  (cytoplasm)
   Genes: PROKKA_01721

6. ATP:2-amino-4-hydroxy-6-hydroxymethyl-7,8-dihydropteridine 6'-pyrophosphotransferase, EC 2.7.6.3
   2-Amino-4-hydroxy-6-hydroxymethyl-7,8-dihydropteridine + ATP → AMP + 2-Amino-7,8-dihydro-4-hydroxy-6-(diphosphooxymethyl)pteridine  (cytoplasm)
   Genes: PROKKA_02500 or PROKKA_00558

7. 2-amino-4-hydroxy-6-hydroxymethyl-7,8-dihydropteridine-diphosphate:4-aminobenzoate 2-amino-4-hydroxydihydropteridine-6-methenyltransferase, EC 2.5.1.15
   4-Aminobenzoate + 2-Amino-7,8-dihydro-4-hydroxy-6-(diphosphooxymethyl)pteridine → Diphosphate + Dihydropteroate  (cytoplasm)
   Genes: PROKKA_01918 or PROKKA_01086

8. 7-aminomethyl-7-carbaguanine:NADP+ oxidoreductase, EC 1.7.1.13
   2 NADP+ + 7-Aminomethyl-7-carbaguanine ⇌ 2 NADPH + 2 H+ + 7-Cyano-7-carbaguanine  (cytoplasm)
   Genes: PROKKA_02237

9. 7-carboxy-7-carbaguanine:ammonia ligase (ADP-forming), EC 6.3.4.20
   ATP + Ammonia + 7-Carboxy-7-carbaguanine ⇌ H2O + ADP + Orthophosphate + 7-Cyano-7-carbaguanine  (cytoplasm)
   Genes: PROKKA_02029

10. GTP 3',8-cyclase [(8S)-3',8-cyclo-7,8-dihydroguanosine 5'-triphosphate-forming], EC 4.1.99.22
   GTP + S-Adenosyl-L-methionine + FADH2 → (8S)-3',8-Cyclo-7,8-dihydroguanosine 5'-triphosphate + 5'-Deoxyadenosine + L-Methionine + FAD  (cytoplasm)
   Genes: PROKKA_02622 or PROKKA_02912

11. (8S)-3',8-cyclo-7,8-dihydroguanosine 5'-triphosphate lyase (cyclic pyranopterin phosphate-forming), EC 4.6.1.17
   (8S)-3',8-Cyclo-7,8-dihydroguanosine 5'-triphosphate + H2O → Precursor Z + Diphosphate  (cytoplasm)
   Genes: PROKKA_02625

12. thiocarboxylated molybdopterin synthase:cyclic pyranopterin phosphate sulfurtransferase, EC 2.8.1.12
   2 L-Cysteine + Precursor Z ⇌ Molybdopterin + 2 L-Alanine  (cytoplasm)
   Genes: PROKKA_02623 and PROKKA_02624

13. ATP:molybdopterin adenylyltransferase, EC 2.7.7.75
   ATP + Molybdopterin → Diphosphate + Adenylated molybdopterin  (cytoplasm)
   Genes: PROKKA_02625

14. 6-carboxy-5,6,7,8-tetrahydropterin ammonia-lyase, EC 4.3.99.3
   6-Carboxy-5,6,7,8-tetrahydropterin ⇌ Ammonia + 7-Carboxy-7-carbaguanine  (cytoplasm)
   Genes: PROKKA_02030

Genes: PROKKA_01721, PROKKA_01918, PROKKA_01086, PROKKA_02500, PROKKA_00558, PROKKA_02499, PROKKA_03091, PROKKA_01922, PROKKA_02237, PROKKA_02622, PROKKA_02912, PROKKA_02625, PROKKA_02623, PROKKA_02624, PROKKA_02029, PROKKA_02030

Subsystem: Folate biosynthesis; rn01100 Metabolic pathways